geranylgeranyl diphosphate biosynthesis

Organisms with evidence: Bacillus subtilis, Capsicum annuum, Homo sapiens, Methanothermobacter marburgensis Marburg, Micrococcus luteus, Micrococcus luteus B-P 26, Pantoea agglomerans, Rhodobacter capsulatus, Saccharomyces cerevisiae
Source: MetaCyc

Identifier: PWY-5120
Synonyms: GGPP biosynthesis
Pathway class: Geranylgeranyl Diphosphate Biosynthesis
Part of: superpathway of geranylgeranyl diphosphate biosynthesis II (via MEP); superpathway of phylloquinol biosynthesis; superpathway of geranylgeranyldiphosphate biosynthesis I (via mevalonate); taxadiene biosynthesis (engineered)
Linked pathways: (2E,6E)-farnesyl diphosphate -> trans, trans-farnesyl diphosphate biosynthesis
Expected taxonomic range: Eukaryota; Bacteria; Archaea
References: PMID 11500541, 16183844, 10759500, 12427975

Summary:
All-trans-geranylgeranyl diphosphate (also known as geranylgeranyl pyrophosphate, or GGPP) is a crucial compound involved in the biosynthesis of a variety of terpenes and terpenoids, including central compounds such as ubiquinones and menaquinones.

In plants, geranylgeranyl diphosphate is an intermediate in the biosynthesis of essentail compounds such as chlorophylls, carotenoids, tocopherols, plastoquinones, and gibberellins [PMID 12427975], as well as a variety of secondary metabolites.

In addition, GGPP is also used in posttranslational modifications of proteins (geranylgeranylation) which is important for membrane adhesion as well as the function of some proteins [PMID 11500541, 16183844].

GGPP is synthesized from (2E,6E)-farnesyl diphosphate either by dedicated enzymes, such as the farnesyltranstransferase of Saccharomyces cerevisiae, or by the action of polyprenyl transferases such as the solanesyl diphosphate synthase from Rhodobacter capsulatus or octaprenyl diphosphate synthase from Escherichia coli K-12. It should be noted that the building blocks for (2E,6E)-farnesyl diphosphate are synthesized in different organisms by different pathways. While most eukaryotes and some bacteria use the mevalonate pathway I, most bacteria, as well as green algae utilize the methylerythritol phosphate pathway I (as described in the two superpathways superpathway of geranylgeranyldiphosphate biosynthesis I (via mevalonate) and superpathway of geranylgeranyl diphosphate biosynthesis II (via MEP)).

In plants, GGPP is synthesized using both routes - in the cytosol using the mevalonate pathway I, and in the plastids using the methylerythritol phosphate pathway I.

Steps:
1. (2E,6E)-farnesyl diphosphate + isopentenyl diphosphate => geranylgeranyl diphosphate + diphosphate (EC 2.5.1.29; FARNESYLTRANSTRANSFERASE-RXN)
   enzyme: ω,E,E,E-geranyl-geranyl diphosphate synthase [Methanothermobacter marburgensis], encoded by idsA (MTBMA_c05390); activated by Mn2+ (allosteric), Mg2+ (allosteric)
   enzyme: farnesyltranstransferase [Homo sapiens], encoded by GGPS1 (O95749)
   enzyme: geranylgeranyl pyrophosphate synthase [Arabidopsis thaliana], encoded by GGPS3 (At3g14550), GGPS1 (At4g36810); located in chloroplast, etioplast
   enzyme: geranylgeranyl diohosphate synthase, gene not recorded (protein phomopsene synthase)
   enzyme: geranylgeranyl pyrophosphate synthase [Arabidopsis thaliana], encoded by GGPS2 (At2g23800), GGPS4 (At2g18640); located in endoplasmic reticulum
   enzyme: geranylgeranyl pyrophosphate synthase [Croton sublyratus], encoded by GGPP (Q9SSU0)
   enzyme: geranylgeranyl diphosphate synthase [Pantoea agglomerans], encoded by crtE (P22873)
   enzyme: farnesyltranstransferase [Rhodobacter capsulatus], encoded by crtE (RCAP_rcc00684)
   enzyme: geranylgeranyl pyrophosphate synthase [Capsicum annuum], encoded by GGPPS (P80042)
   enzyme: geranylgeranyl pyrophosphate synthase [Hevea brasiliensis], encoded by hbgg (Q94ID7)
   enzyme: farnesyltranstransferase [Saccharomyces cerevisiae], encoded by BTS1 (YPL069C)
   enzyme: fusicoccadiene synthase [Diaporthe amygdali], encoded by PaDC4:GGS (A2PZA5)
   enzyme: geranylgeranyl diphosphate synthase [Alternaria brassicicola ATCC 96836], encoded by FS (C9K2Q3)
   enzyme: geranylgeranyl pyrophosphate synthase [Arabidopsis thaliana], encoded by GGPS6 (At1g49530); located in mitochondrion
   enzyme: geranylgeranyl diphosphate synthase [Penicillium paxilli ATCC 26601], encoded by paxG (Q9C446); located in peroxisome
   enzyme: geranylgeranyl diphosphate synthase [Aspergillus clavatus], encoded by OC (ACLA_076850); cofactors: Mg2+
   enzyme: geranylgeranyl diphosphate synthase, gene not recorded (protein stellata-2,6,19-triene synthase); cofactors: Mg2+
   enzyme: geranylgeranyl pyrophosphate synthase [Diaporthe amygdali], encoded by PS
   enzyme: geranylgeranyl pyrophosphate synthase [Aspergillus stellatus], encoded by Stl-SS

Genes (17): idsA, GGPS1, GGPS3, GGPS2, GGPP, crtE, GGPPS, hbgg, BTS1, PaDC4:GGS, FS, GGPS6, paxG, OC, GGPS4, PS, Stl-SS
